Working model for the effect of SULF2 monoclonal antibody 5D5 on PDGFRBeta-YAP signaling in CCA
SULF2 monoclonal antibody 5D5 suppresses human cholangiocarcinoma xenograft growth via regulation of a SULF2-PDGFRβ-YAP signaling axis. Xin Luo, et al. Hepatology. ;74(3):1411-1428. PMC9075007, F8

SULF2 increases the activity of the PDGFRβ-YAP pathway to promote tumor growth and chemotherapy resistance. Targeting SULF2 by monoclonal antibody 5D5 showed inhibition of the PDGFRβ-YAP pathway and CCA growth in a mouse model.

Text mining of the figure suggests these Homo sapiens genes: PDGFRB, SULF2, TF, CCND1
